SEED subsystem: CytR regulation

CytR is a global transcription regulator of pyrimidine nucleotide metabolism in many gamma Proteobacteria. It functions in association with Cyclic AMP receptor protein (Crp). Usually viewed as a repressor, it can also be an activator.

For example, see:

Rasmussen, P. B., Holst, B., and Valentin-Hansen, P. 1996. Dual-function regulators: the cAMP receptor protein and the CytR regulator can act either to repress or to activate transcription depending on the context. Proc. Natl. Acad. Sci. USA. 93:10151-10155.

KEGG and UniProt call this protein "regulator for deo operon, udp, cdd, tsx, nupC, and nupG".

CytR is similar to many transcriptonal regulators, and the circumscription is uncertain.

Variant codes:

-1 - not identified
1 - identified###############################
LITERATURE

Literature:
Dual-function regulators: the cAMP receptor protein and the CytR regulator can act either to repress or to activate transcription depending on the context. Rasmussen PB Proceedings of the National Academy of Sciences of the United States of America 1996 Sep 17, PMID 8816767